Reaction: ATP + Selenocysteine + tRNA(Cys) <-> Diphosphate + AMP + L-Selenocysteinyl-tRNA(Cys) (SABIO-RK)

Astragalus crotalariae: cysteine---tRNA ligase (EC 6.1.1.16). Source: Cysteinyl-tRNA Synthetase from Astragalus Species (PMID 16660863).
  - ATP + Selenocysteine + tRNA(Cys) => L-Selenocysteinyl-tRNA(Cys) + Diphosphate + AMP; tissue seedling; pH 8, 35 °C; concentration(ATP) 5e-05 to 0.004 M, Km(Selenocysteine) 6.3e-05 M, concentration(Selenocysteine) 1e-05 to 0.0005 M
Astragalus lentiginosus: cysteine---tRNA ligase (EC 6.1.1.16). Source: Cysteinyl-tRNA Synthetase from Astragalus Species (PMID 16660863).
  - tRNA(Cys) + Selenocysteine + ATP => AMP + Diphosphate + L-Selenocysteinyl-tRNA(Cys); tissue seedling; pH 8, 35 °C; concentration(ATP) 5e-05 to 0.004 M, Km(Selenocysteine) 5e-05 M, concentration(Selenocysteine) 1e-05 to 0.0005 M
Astragalus racemosus: cysteine---tRNA ligase (EC 6.1.1.16). Source: Cysteinyl-tRNA Synthetase from Astragalus Species (PMID 16660863).
  - Selenocysteine + tRNA(Cys) + ATP => AMP + Diphosphate + L-Selenocysteinyl-tRNA(Cys); tissue seedling; pH 8, 35 °C; Km(Selenocysteine) 5e-05 M, concentration(ATP) 5e-05 to 0.004 M, concentration(Selenocysteine) 1e-05 to 0.0005 M